atrazine degradation II (MetaCyc pathway; reactions matched in BKMS-react)

- no enzyme assigned: atrazine + dioxygen + reduced two electron carrier = deethylatrazine + acetaldehyde + H2O + oxidized electron carrier
   note: natural substrates, generic
   ids: MetaCyc R461-RXN
- no enzyme assigned: atrazine + dioxygen + reduced two electron carrier = deethylsimazine + acetone + H2O + oxidized electron carrier
   note: natural substrates, generic
   ids: MetaCyc R462-RXN
Gene names in square brackets are Swiss-Prot proteins with that EC number.